# GDP-L-fucose + VI2Fuc-nLc6 <=> GDP + G00081
KEGG reaction R06076

Equation
GDP-L-fucose + VI2Fuc-nLc6 <=> GDP + G00081

Pathways
Glycosphingolipid biosynthesis - lacto and neolacto series

Enzymes
4-galactosyl-N-acetylglucosaminide 3-alpha-L-fucosyltransferase (EC 2.4.1.152)
3-galactosyl-N-acetylglucosaminide 4-alpha-L-fucosyltransferase (EC 2.4.1.65)

Orthologs
galactoside 3(4)-fucosyltransferase 3 (FUT3, K00716): human FUT3
4-galactosyl-N-acetylglucosaminide 3-alpha-L-fucosyltransferase (FUT9, K03663): human FUT9
galactoside alpha-1,3-fucosyltransferase 4 (FUT4, K07632): human FUT4
galactoside alpha-1,3-fucosyltransferase 5 (FUT5, K07633): human FUT5
galactoside alpha-1,3-fucosyltransferase 6 (FUT6, K07634): human FUT6
